A compound

Properties:
Formula: C31H46O3
Exact mass: 466.3447
Mol weight: 466.69

Reactions:
Phylloquinone + Reduced acceptor + Oxygen <=> this compound + Acceptor + H2O (R03510, EC 1.14.99.20)
Phylloquinone + Oxidized dithiothreitol + H2O <=> this compound + Dithiothreitol (R03511, EC 1.17.4.4)
3-Hydroxy-vitamin K + Oxidized dithiothreitol <=> this compound + Dithiothreitol (R03512, EC 1.17.4.5)
Gla protein + this compound + H2O <=> Gla protein precursor + Phylloquinol + CO2 + Oxygen (R05144, EC 4.1.1.90)
2-Hydroxy-vitamin K + Oxidized dithiothreitol <=> this compound + Dithiothreitol (R05830, EC 1.17.4.5)

Pathways:
Ubiquinone and other terpenoid-quinone biosynthesis (map00130)
Metabolic pathways (map01100)
Biosynthesis of secondary metabolites (map01110)
Biosynthesis of cofactors (map01240)

Classification:
Lipids > PR  Prenol lipids > PR02 Quinones and hydroquinones > PR0203 Vitamin K

Name of this compound: Vitamin K1 epoxide
KEGG compound C05849
Also called: (2,3-Epoxyphytyl)menaquinone; 2,3-Epoxy-2,3-dihydro-2-methyl-3-phytyl-1,4-naphthoquinone; 2,3-Epoxyphylloquinone; 1a,7a-Dihydro-1a-methyl-7a-(3,7,11,15-tetramethyl-2-hexadecenyl)-naphth[2,3-b]oxirene-2,7-dione; Phylloquinone oxide; Phylloquinone epoxide; Phylloquinone-2,3-epoxide; Vitamin K1 2,3-epoxide; Vitamin K1 oxide

Cross-references:
CAS: 25486-55-9
PubChem: 8142
ChEBI: 28371
LIPIDMAPS: LMPR02030031
J-GLOBAL: J16.897A
